Pathway figure: Representation of the DNA methylation modifications that occurred within the PI3K/AKT KEGG pathway following 7 weeks of reloading in human subjects
Paper: Human Skeletal Muscle Possesses an Epigenetic Memory of Hypertrophy. Robert A. Seaborne, et al. Sci Rep. 2018;8:1898. PMC5789890, Figure 3
Possible Homo sapiens genes, matched automatically to the figure's text: MTOR, TSC1, TSC2, PAM, BCR, PTEN, BAD, ME1, MDM2

Caption: (A) Representation of the DNA methylation modifications that occurred within the PI3K/AKT KEGG pathway following 7 weeks of reloading in human subjects. Signalling analysis performed on statistically differentially regulated CpG sites compared to baseline, with green indicating a hypomethylated fold change and red indicating a hypermethylated change, with strength of colour representing the intensity of fold change–. Figure 3b. Venn diagram analysis of the statistically differentially regulated CpG sites attributed to the PI3K/AKT pathway following loading, unloading and reloading, compared to be baseline. Ellipsis reports number of commonly statistically differentially regulated CpG sites across each condition. Analysis confirms an enhanced number of differentially regulated CpG sites upon reloading condition.
